Study on the Mechanism of Fentanyl in Pain Treatment Based on Network Pharmacology
Study on the Mechanism of Fentanyl in Pain Treatment Based on Network Pharmacology. Shuqin Zhou, et al. J Healthc Eng. 2022;2022:4139200. PMC8786484, F6

The signal pathway by KEGG pathway diagram. (a) Neuroactive ligand-receptor interaction. (b) Dopaminergic synapse. (c) Calcium signal pathway. (d) Estrogen signaling pathway.

Automatic matches of the figure's words to Homo sapiens gene names (unchecked): APP, MAG, CDA
